One subsystem of iEC1372_W3110, a genome-scale metabolic model of Escherichia coli str. K-12 substr. W3110: 227 reactions and 179 genes (part 2 of 2).
The model file names no subsystems; reactions are grouped by the subsystem or pathway that their identifiers have in BiGG, VMH, KEGG or MetaCyc, so a group may be only a fragment of its pathway.

- Hydroxymethylbilane -> H2O + Uroporphyrinogen III in the cytosol. Uroporphyrinogen-III synthase (EC 4.2.1.75), encoded by hemD. Rhea 18966, 18968; KEGG R03165; MetaNetX MNXR105139.
- 2 S-Adenosyl-L-methionine + Uroporphyrinogen III -> 2 S-Adenosyl-L-homocysteine + Dihydrosirohydrochlorin + H+ in the cytosol. Uroporphyrinogen methyltransferase (EC 2.1.1.107), encoded by Y7U_RS18040 or cysG. Rhea 32462, 32461; KEGG R03194; MetaNetX MNXR105137.
- Dihydrosirohydrochlorin + Nicotinamide adenine dinucleotide -> H+ + Nicotinamide adenine dinucleotide - reduced + Sirohydrochlorin in the cytosol. Sirohydrochlorin dehydrogenase (NAD) (EC 1.3.1.76), encoded by cysG. Rhea 15613, 15614; KEGG R03947; MetaNetX MNXR104373.
- 4 H+ + Uroporphyrinogen III -> 4 CO2 + Coproporphyrinogen III in the cytosol. Uroporphyrinogen decarboxylase (uroporphyrinogen III) (EC 4.1.1.37), encoded by hemE. Rhea 19868, 19865; KEGG R03197; MetaNetX MNXR105140.
- Coproporphyrinogen III + 2 H+ + O2 -> 2 CO2 + 2 H2O + Protoporphyrinogen IX in the cytosol. Coproporphyrinogen oxidase (O2 required) (EC 1.3.3.3), encoded by Y7U_RS12745. Rhea 18257, 18258; KEGG R03220; MetaNetX MNXR96880.
- 3 Fumarate + Protoporphyrinogen IX -> Protoporphyrin + 3 Succinate in the cytosol. Protoporphyrinogen oxidase (anaerobic) (EC 1.3.3.4), encoded by hemG. MetaNetX MNXR103130.
- 1.5 O2 + Protoporphyrinogen IX -> 3 H2O + Protoporphyrin in the cytosol. Protoporphyrinogen oxidase (aerobic) (EC 1.3.3.4), encoded by hemG. MetaNetX MNXR103128.
- 2 S-Adenosyl-L-methionine + Coproporphyrinogen III -> 2 CO2 + 2 5'-Deoxyadenosine + 2 L-Methionine + Protoporphyrinogen IX in the cytosol. Oxygen Independent coproporphyrinogen-III oxidase (EC 1.3.98.3, 1.3.99.22), encoded by Y7U_RS17730. Rhea 15425, 15427; KEGG R06895; MetaNetX MNXR96881.
- L-Glutamate + 2-Oxo-3-hydroxy-4-phosphobutanoate <-> 2-Oxoglutarate + O-Phospho-4-hydroxy-L-threonine in the cytosol. O-Phospho-4-hydroxy-L-threonine:2-oxoglutarate aminotransferase (EC 2.6.1.52), encoded by Y7U_RS04710. Rhea 16576, 16575; KEGG R05085; MetaNetX MNXR102169.
- 2-Oxoglutarate + H+ + Isochorismate -> 2-succinyl-5-enolpyruvyl-6-hydroxy-3-cyclohexene-1-carboxylate + CO2 in the cytosol. 2-succinyl-5-enolpyruvyl-6-hydroxy-3-cyclohexene-1-carboxylate synthase (EC 2.2.1.9), encoded by Y7U_RS11860. Rhea 25593, 25596; KEGG R08165; MetaNetX MNXR104329.
- 2-succinyl-5-enolpyruvyl-6-hydroxy-3-cyclohexene-1-carboxylate -> 2-Succinyl-6-hydroxy-2,4-cyclohexadiene-1-carboxylate + Pyruvate in the cytosol. 2-succinyl-6-hydroxy-2,4-cyclohexadiene 1-carboxylate synthase (EC 4.2.99.20), encoded by Y7U_RS11855. Rhea 25598, 25600; KEGG R08166; MetaNetX MNXR111742.
- H2O + O-Phospho-4-hydroxy-L-threonine -> 4-Hydroxy-L-threonine + Phosphate in the cytosol. 4-Hydroxy-L-threonine synthase (EC 4.2.3.1), encoded by Y7U_RS00020. Rhea 30659, 30662; KEGG R05086; MetaNetX MNXR95024.
- L-Aspartate + H+ -> Beta-Alanine + CO2 in the cytosol. Aspartate 1-decarboxylase (EC 4.1.1.15, 4.1.1.11), encoded by Y7U_RS00665. Rhea 19500, 19499; KEGG R00489; MetaNetX MNXR96077.
- Beta-Alanine + ATP + (R)-Pantoate -> AMP + H+ + (R)-Pantothenate + Diphosphate in the cytosol. Pantothenate synthase (EC 6.3.2.1), encoded by panC. Rhea 10914, 10913; KEGG R02473; MetaNetX MNXR102345.
- ATP + (R)-Pantothenate -> D-4'-Phosphopantothenate + ADP + H+ in the cytosol. Pantothenate kinase (EC 2.7.1.33), encoded by Y7U_RS17160. Rhea 16376, 16375; KEGG R03018; MetaNetX MNXR103050.
- D-4'-Phosphopantothenate + CTP + L-Cysteine -> N-((R)-4-Phosphopantothenoyl)-L-cysteine + CMP + H+ + Diphosphate in the cytosol. Phosphopantothenate-cysteine ligase (EC 6.3.2.5), encoded by Y7U_RS18920. Rhea 19399, 19400; KEGG R04231; MetaNetX MNXR103119.
- N-((R)-4-Phosphopantothenoyl)-L-cysteine + H+ -> CO2 + Pantetheine 4'-phosphate in the cytosol. Phosphopantothenoylcysteine decarboxylase (EC 4.1.1.36), encoded by Y7U_RS18920. Rhea 16793, 16796; KEGG R03269; MetaNetX MNXR103098.
- ATP + H+ + Pantetheine 4'-phosphate -> Dephospho-CoA + Diphosphate in the cytosol. Pantetheine-phosphate adenylyltransferase (EC 2.7.7.3), encoded by coaD. Rhea 19803, 19802; KEGG R03035; MetaNetX MNXR95892.
- ATP + Dephospho-CoA -> ADP + Coenzyme A + H+ in the cytosol. Dephospho-CoA kinase (EC 2.7.1.24), encoded by coaE. Rhea 18248, 18245; KEGG R00130; MetaNetX MNXR97762.
- ATP + Dephospho-CoA -> 2'-(5''-triphosphoribosyl)-3'-dephospho-CoA + Adenine in the cytosol. Triphosphoribosyl-dephospho-CoA synthase (EC 2.4.2.52), encoded by citG. Rhea 15119, 15117; KEGG R09675; MetaNetX MNXR104920.
- 2,3-dihydroxybenzoylserine + H2O -> 2,3-Dihydroxybenzoate + L-Serine in the cytosol. 2,3-dihydroxybenzoylserine hydrolase, no gene assigned. MetaNetX MNXR97370.
- 2,3-Dihydro-2,3-dihydroxybenzoate + Nicotinamide adenine dinucleotide <-> 2,3-Dihydroxybenzoate + H+ + Nicotinamide adenine dinucleotide - reduced in the cytosol. 2,3-dihydro-2,3-dihydroxybenzoate dehydrogenase (EC 1.3.1.28), encoded by Y7U_RS03100. Rhea 23826, 23827; KEGG R01505; MetaNetX MNXR97368.
- 2,3-Dihydroxybenzoate + ATP + H+ -> (2,3-Dihydroxybenzoyl)adenylate + Diphosphate in the cytosol. 2,3-dihydroxybenzoate adenylate synthase (EC 2.7.7.58), encoded by entE. Rhea 20231, 20229; KEGG R01504; MetaNetX MNXR97369.
- 3 (2,3-Dihydroxybenzoyl)adenylate + 3 L-seryl-AMP -> 6 AMP + Enterochelin + 9 H+ in the cytosol. Enterochelin synthase, encoded by Y7U_RS03030. Rhea 28566, 28569; MetaNetX MNXR97933.
- ATP + H+ + L-Serine <-> Diphosphate + L-seryl-AMP in the cytosol. (L-seryl)adenylate synthase, encoded by entF. Rhea 28571, 28573; MetaNetX MNXR104332.
- 5-amino-1-(5-phospho-D-ribosyl)imidazole + H2O + Nicotinamide adenine dinucleotide -> 4-Amino-2-methyl-5-phosphomethylpyrimidine + 2 Formate + 3 H+ + Nicotinamide adenine dinucleotide - reduced in the cytosol. 4-amino-2-methyl-5-phosphomethylpyrimidine synthetase, encoded by Y7U_RS17055. MetaNetX MNXR142626.
- 4-Amino-2-methyl-5-phosphomethylpyrimidine + ATP -> 2-Methyl-4-amino-5-hydroxymethylpyrimidine diphosphate + ADP in the cytosol. Phosphomethylpyrimidine kinase (EC 2.7.4.7), encoded by Y7U_RS10985. MetaNetX MNXR143305.
- 2-Methyl-4-amino-5-hydroxymethylpyrimidine diphosphate + H2O -> 4-Amino-2-methyl-5-phosphomethylpyrimidine + H+ + Phosphate in the cytosol. 2-Methyl-4-amino-5-hydroxymethylpyrimidine diphosphatase, encoded by Y7U_RS02300 or Y7U_RS05915. MetaNetX MNXR142616.
- L-Aspartate + Ubiquinone-8 -> H+ + Iminoaspartate + Ubiquinol-8 in the cytosol. L-aspartate oxidase, encoded by Y7U_RS13430. Rhea 28685, 28686; MetaNetX MNXR96091.
- Dihydroxyacetone phosphate + Iminoaspartate -> 2 H2O + Phosphate + Quinolinate in the cytosol. Quinolinate synthase (EC 2.5.1.72), encoded by Y7U_RS03900. Rhea 25889, 25891; KEGG R04292; MetaNetX MNXR103400.
- 2 H+ + 5-Phospho-alpha-D-ribose 1-diphosphate + Quinolinate -> CO2 + Nicotinate D-ribonucleotide + Diphosphate in the cytosol. Nicotinate-nucleotide diphosphorylase (carboxylating) (EC 2.4.2.19), encoded by Y7U_RS00555. Rhea 12735, 12733; KEGG R03348; MetaNetX MNXR101980.
- 5,6-Dimethylbenzimidazole + Nicotinate D-ribonucleotide -> N1-(5-Phospho-alpha-D-ribosyl)-5,6-dimethylbenzimidazole + H+ + Nicotinate in the cytosol. Nicotinate-nucleotide dimethylbenzimidazole phosphoribosyltransferase (EC 2.4.2.21), encoded by cobT. Rhea 11196, 11197; KEGG R04148; MetaNetX MNXR101979.
- N1-(5-Phospho-alpha-D-ribosyl)-5,6-dimethylbenzimidazole + H2O -> Phosphate + N1-(alpha-D-ribosyl)-5,6-dimethylbenzimidazole in the cytosol. Alpha-ribazole 5-phosphate phosphatase (EC 3.1.3.73), encoded by Y7U_RS03325. Rhea 24457, 24456; KEGG R04594; MetaNetX MNXR104116.
- Adenosine-GDP-cobinamide + N1-(alpha-D-ribosyl)-5,6-dimethylbenzimidazole -> Adenosylcobalamin + GMP + H+ in the cytosol. Adenosylcobalamin 5'-phosphate synthase (EC 2.7.8.26), encoded by cobS. KEGG R05223; MetaNetX MNXR95469.
- ATP + Cob(I)alamin + H+ <-> Adenosylcobalamin + Inorganic triphosphate in the cytosol. Cob(I)alamin adenosyltransferase (EC 2.5.1.17), encoded by Y7U_RS06635. KEGG R01492; MetaNetX MNXR96476.
- ATP + Cobinamide + H+ <-> Adenosyl cobinamide + Inorganic triphosphate in the cytosol. Cobinamide adenyltransferase (EC 2.5.1.17), encoded by Y7U_RS06635. MetaNetX MNXR96465.
- Adenosyl cobinamide + ATP -> Adenosyl cobinamide phosphate + ADP + H+ in the cytosol. Adenosyl cobinamide kinase (EC 2.7.1.156), encoded by cobU. KEGG R05221; MetaNetX MNXR95465.
- Adenosyl cobinamide phosphate + GTP + H+ -> Adenosine-GDP-cobinamide + Diphosphate in the cytosol. Adenosyl cobinamide phosphate guanyltransferase (EC 2.7.7.62), encoded by cobU. Rhea 22712, 22715; KEGG R05222; MetaNetX MNXR95216.
- ATP + H2O + Nicotinate + 5-Phospho-alpha-D-ribose 1-diphosphate -> ADP + Nicotinate D-ribonucleotide + Phosphate + Diphosphate in the cytosol. Nicotinic acid mononucleotide pyrophosphorylase (EC 6.3.4.21), encoded by Y7U_RS04835. Rhea 36164, 36163; KEGG R01724; MetaNetX MNXR101909.
- L-Aspartate + Menaquinone 8 -> H+ + Iminoaspartate + Menaquinol 8 in the cytosol. L-aspartate oxidase, encoded by Y7U_RS13430. Rhea 29192, 29193; MetaNetX MNXR96092.
- L-Aspartate + Fumarate -> H+ + Iminoaspartate + Succinate in the cytosol. L-aspartate oxidase (EC 1.5.99), encoded by Y7U_RS13430. Rhea 30043, 30045; MetaNetX MNXR96093.
- L-Aspartate + O2 -> Hydrogen peroxide + H+ + Iminoaspartate in the cytosol. L-aspartate oxidase (EC 1.4.3.16), encoded by Y7U_RS13430. Rhea 25879, 25878; KEGG R00481; MetaNetX MNXR96094.
- D-biotin d-sulfoxide + H+ + Nicotinamide adenine dinucleotide - reduced -> Biotin + H2O + Nicotinamide adenine dinucleotide in the cytosol. Biotin sulfoxide reductase, encoded by Y7U_RS19390. Rhea 30534, 30532; MetaNetX MNXR96325.
- D-biotin d-sulfoxide + H+ + Nicotinamide adenine dinucleotide phosphate - reduced -> Biotin + H2O + Nicotinamide adenine dinucleotide phosphate in the cytosol. Biotin sulfoxide reductase (EC 1.-.-.-), encoded by Y7U_RS19390. Rhea 30538, 30537; KEGG R10127; MetaNetX MNXR96326.
- GTP + H2O -> Cyclic pyranopterin monophosphate + Diphosphate in the cytosol. Cyclic pyranopterin monophosphate synthase (EC 4.1.99.18), encoded by moaA and moaC. MetaNetX MNXR142714.
- D-Ribulose 5-phosphate -> 3,4-dihydroxy-2-butanone 4-phosphate + Formate + H+ in the cytosol. 3,4-Dihydroxy-2-butanone-4-phosphate synthase (EC 4.1.99.12), encoded by ribB. KEGG R07281; MetaNetX MNXR97178.
- 4-(1-D-Ribitylamino)-5-aminouracil + 3,4-dihydroxy-2-butanone 4-phosphate -> 6,7-Dimethyl-8-(1-D-ribityl)lumazine + 2 H2O + Phosphate in the cytosol. Riboflavin synthase (EC 2.5.1.9, 2.5.1.78), encoded by Y7U_RS08715. KEGG R04457; MetaNetX MNXR97501.
- 2 6,7-Dimethyl-8-(1-D-ribityl)lumazine -> 4-(1-D-Ribitylamino)-5-aminouracil + Riboflavin in the cytosol. Riboflavin synthase (EC 2.5.1.9), encoded by ribH. Rhea 20773, 20774; KEGG R00066; MetaNetX MNXR103430.
- H+ + Nicotinamide adenine dinucleotide - reduced + Riboflavin -> Nicotinamide adenine dinucleotide + Reduced riboflavin in the cytosol. Flavin reductase (NAD) (EC 1.5.1.41, 1.5.1.36), encoded by fre. Rhea 31458, 31457; KEGG R09750; MetaNetX MNXR99602.
- H+ + Nicotinamide adenine dinucleotide phosphate - reduced + Riboflavin -> Nicotinamide adenine dinucleotide phosphate + Reduced riboflavin in the cytosol. Flavin reductase (EC 1.5.1.41, 1.5.1.30), encoded by fre or (Y7U_RS14360 and cysJ). Rhea 19378, 19379; KEGG R05707; MetaNetX MNXR99601.
- ATP + Riboflavin -> ADP + FMN + H+ in the cytosol. Riboflavin kinase (EC 2.7.1.26), encoded by Y7U_RS00120. Rhea 14360, 14359; KEGG R00549; MetaNetX MNXR103429.
- ATP + FMN + H+ -> Flavin adenine dinucleotide oxidized + Diphosphate in the cytosol. FMN adenylyltransferase (EC 2.7.7.2), encoded by Y7U_RS00120. Rhea 17239, 17240; KEGG R00161; MetaNetX MNXR95501.
- FMN + H+ + Nicotinamide adenine dinucleotide - reduced -> Reduced FMN + Nicotinamide adenine dinucleotide in the cytosol. FMN reductase (EC 1.5.1.41, 1.5.1.42, 1.5.1.36, 1.5.1.39, 1.5.1.-), encoded by Y7U_RS04865 or fre. Rhea 21620, 21622; KEGG R05705; MetaNetX MNXR99607.
- FMN + H+ + Nicotinamide adenine dinucleotide phosphate - reduced -> Reduced FMN + Nicotinamide adenine dinucleotide phosphate in the cytosol. FMN reductase (EC 1.5.1.38, 1.5.1.39, 1.5.1.-), encoded by fre or Y7U_RS04865 or (Y7U_RS14360 and cysJ). Rhea 21625, 50759; KEGG R05706; MetaNetX MNXR99597.
- ATP + 1-deoxy-D-xylulose -> ADP + 1-deoxy-D-xylulose 5-phosphate + H+ in the cytosol. 1-Deoxy-D-xylulose kinase (EC 2.7.1), encoded by Y7U_RS19315. Rhea 27991, 27990; MetaNetX MNXR97832.
- D-Erythrose 4-phosphate + H2O + Nicotinamide adenine dinucleotide <-> 4-Phospho-D-erythronate + 2 H+ + Nicotinamide adenine dinucleotide - reduced in the cytosol. Erythrose 4-phosphate dehydrogenase (EC 1.2.1.72), encoded by gapA or Y7U_RS09325. Rhea 12058, 12057; KEGG R01825; MetaNetX MNXR97842.
- 4-Phospho-D-erythronate + Nicotinamide adenine dinucleotide <-> H+ + Nicotinamide adenine dinucleotide - reduced + 2-Oxo-3-hydroxy-4-phosphobutanoate in the cytosol. Erythronate 4-phosphate (4per) dehydrogenase (EC 1.1.1.290), encoded by Y7U_RS12150. Rhea 18831, 18830; KEGG R04210; MetaNetX MNXR102495.
- Chorismate -> 4-Hydroxybenzoate + Pyruvate in the cytosol. Chorismate pyruvate lyase (EC 4.1.3.40), encoded by ubiC. Rhea 16508, 16505; KEGG R01302; MetaNetX MNXR96711.
- Flavin adenine dinucleotide oxidized + H+ + Nicotinamide adenine dinucleotide - reduced -> Flavin adenine dinucleotide reduced + Nicotinamide adenine dinucleotide in the cytosol. FAD reductase (EC 1.5.1.37, 1.5.1.36, 1.5.1.45), encoded by fre. Rhea 30150, 30149; KEGG R09748; MetaNetX MNXR99215.
- Flavin adenine dinucleotide oxidized + H+ + Nicotinamide adenine dinucleotide phosphate - reduced -> Flavin adenine dinucleotide reduced + Nicotinamide adenine dinucleotide phosphate in the cytosol. FAD reductase (EC 1.5.1.45, 1.5.1.30), encoded by Y7U_RS14360 and cysJ. Rhea 30154, 30151; KEGG R09520; MetaNetX MNXR99216.
- ATP + GDP -> AMP + H+ + Guanosine 3',5'-bis(diphosphate) in the cytosol. GDP diphosphokinase (EC 2.7.6.5), encoded by relA or Y7U_RS18865. Rhea 28098, 28101; MetaNetX MNXR100088.
- H2O + Guanosine 3',5'-bis(diphosphate) -> GDP + Diphosphate in the cytosol. Guanosine-3',5'-bis(diphosphate) 3'-diphosphatase (EC 3.1.7.2), encoded by Y7U_RS18865. Rhea 14254, 14255; KEGG R00336; MetaNetX MNXR103109.
- 4-Amino-5-hydroxymethyl-2-methylpyrimidine + ATP -> 4-Amino-2-methyl-5-phosphomethylpyrimidine + ADP + H+ in the cytosol. Hydroxymethylpyrimidine kinase (ATP) (EC 2.7.1.49), encoded by Y7U_RS10985 or pdxK. MetaNetX MNXR143164.
- ATP + GTP -> AMP + Guanosine 3'-diphosphate 5'-triphosphate + H+ in the cytosol. GTP diphosphokinase (EC 2.7.6.5), encoded by relA. Rhea 22091, 22089; KEGG R00429; MetaNetX MNXR100457.
- Guanosine 3'-diphosphate 5'-triphosphate + H2O -> GTP + Diphosphate in the cytosol. Guanosine 3'-diphosphate 5'-triphosphate 3'-diphosphatase (EC 3.1.7.2), encoded by Y7U_RS18865. Rhea 33058, 33057; MetaNetX MNXR100094.
- Guanosine 3'-diphosphate 5'-triphosphate + H2O -> H+ + Phosphate + Guanosine 3',5'-bis(diphosphate) in the cytosol. Guanosine-5'-triphosphate,3'-diphosphate diphosphatase (EC 3.6.1.40, 3.6.1.11), encoded by Y7U_RS18170. Rhea 13074, 13073; KEGG R03409; MetaNetX MNXR100099.
- Reduced glutathione + H2O -> Cys Gly + L-Glutamate in the periplasm. Glutathione hydralase (periplasmic) (EC 3.4.19.13), encoded by ggt. Rhea 28809, 28808; KEGG R00494; MetaNetX MNXR100136.
- S-Adenosyl-L-methionine + Malonyl CoA -> S-Adenosyl-L-homocysteine + Malonyl-CoA methyl ester in the cytosol. Malonyl-CoA methyltransferase, encoded by Y7U_RS04040. Rhea 34900, 34899; MetaNetX MNXR101337.
- H+ + Malonyl-[acyl-carrier protein] + Malonyl-CoA methyl ester -> CO2 + Coenzyme A + 3-Oxo-glutaryl-[acyl-carrier protein] methyl ester in the cytosol. 3-Oxo-glutaryl-[ACP] methyl ester synthase, encoded by Y7U_RS05695. MetaNetX MNXR102161.
- H+ + Nicotinamide adenine dinucleotide phosphate - reduced + 3-Oxo-glutaryl-[acyl-carrier protein] methyl ester -> 3-Hydroxyglutaryl-[acyl-carrier protein] methyl ester + Nicotinamide adenine dinucleotide phosphate in the cytosol. 3-Oxo-glutaryl-[ACP] methyl ester reductase, encoded by fabG. MetaNetX MNXR102160.
- 3-Hydroxyglutaryl-[acyl-carrier protein] methyl ester -> Enoylglutaryl-[acyl-carrier protein] methyl ester + H2O in the cytosol. 3-Oxo-glutaryl-[ACP] methyl ester dehydratase (EC 4.2.1.59), encoded by Y7U_RS00910. KEGG R10117; MetaNetX MNXR102159.
- Enoylglutaryl-[acyl-carrier protein] methyl ester + H+ + Nicotinamide adenine dinucleotide phosphate - reduced -> Glutaryl-[acyl-carrier protein] methyl ester + Nicotinamide adenine dinucleotide phosphate in the cytosol. Enoylglutaryl-[ACP] methyl ester reductase (EC 1.3.1.10), encoded by Y7U_RS06760. KEGG R10118; MetaNetX MNXR97906.
- Glutaryl-[acyl-carrier protein] methyl ester + H+ + Malonyl-[acyl-carrier protein] -> Acyl carrier protein + CO2 + 3-Oxo-pimeloyl-[acyl-carrier protein] methyl ester in the cytosol. 3-Oxo-pimeloyl-[ACP] methyl ester synthase, encoded by Y7U_RS12165. MetaNetX MNXR102208.
- H+ + Nicotinamide adenine dinucleotide phosphate - reduced + 3-Oxo-pimeloyl-[acyl-carrier protein] methyl ester -> 3-Hydroxypimeloyl-[acyl-carrier protein] methyl ester + Nicotinamide adenine dinucleotide phosphate in the cytosol. 3-Oxo-pimeloyl-[ACP] methyl ester reductase, encoded by fabG. MetaNetX MNXR102207.
- 3-Hydroxypimeloyl-[acyl-carrier protein] methyl ester -> Enoylpimeloyl-[acyl-carrier protein] methyl ester + H2O in the cytosol. 3-Oxo-pimeloyl-[ACP] methyl ester dehydratase (EC 4.2.1.59), encoded by Y7U_RS00910. KEGG R10121; MetaNetX MNXR102206.
- Enoylpimeloyl-[acyl-carrier protein] methyl ester + H+ + Nicotinamide adenine dinucleotide phosphate - reduced -> Nicotinamide adenine dinucleotide phosphate + Pimeloyl-[acyl-carrier protein] methyl ester in the cytosol. Enoylpimeloyl-[ACP] methyl ester reductase (EC 1.3.1.10), encoded by Y7U_RS06760. KEGG R10122; MetaNetX MNXR97945.
- H2O + Pimeloyl-[acyl-carrier protein] methyl ester -> Methanol + Pimeloyl-[acyl-carrier protein] in the cytosol. Pimeloyl-[ACP] methyl ester esterase (EC 3.1.1.85), encoded by Y7U_RS20135. KEGG R09725; MetaNetX MNXR103041.
- H2O + Nicotinamide adenine dinucleotide -> ADPribose + H+ + Nicotinamide in the cytosol. NAD nucleosidase (EC 3.5.1.-, 3.2.2.5, 3.2.2.6), no gene assigned. Rhea 16304, 16302; KEGG R00102; MetaNetX MNXR101888.
- H2O + Nicotinamide -> Nicotinate + Ammonium in the cytosol. Nicotinamidase (EC 3.5.1.19), encoded by Y7U_RS09270. Rhea 14545, 14547; KEGG R01268; MetaNetX MNXR101977.
- H2O + Nicotinamide adenine dinucleotide phosphate -> Nicotinamide adenine dinucleotide + Phosphate in the cytosol. NADP phosphatase (EC 3.1.3.2, 3.1.3.-, 3.1.3.1), no gene assigned. Rhea 28050, 28052; KEGG R00118; MetaNetX MNXR101798.
- 3-Methyl-2-oxobutanoate + H2O + 5,10-Methylenetetrahydrofolate -> 2-Dehydropantoate + 5,6,7,8-Tetrahydrofolate in the cytosol. 3-methyl-2-oxobutanoate hydroxymethyltransferase (EC 2.1.2.11), encoded by panB. Rhea 11824, 11827; KEGG R01226; MetaNetX MNXR101702.
- 2-Dehydropantoate + H+ + Nicotinamide adenine dinucleotide phosphate - reduced -> Nicotinamide adenine dinucleotide phosphate + (R)-Pantoate in the cytosol. 2-dehydropantoate 2-reductase (EC 1.1.1.169), encoded by Y7U_RS02190 or Y7U_RS18190. Rhea 16233, 16234; KEGG R02472; MetaNetX MNXR97779.
- GTP + H2O -> 2-Amino-4-hydroxy-6-(erythro-1,2,3-trihydroxypropyl)dihydropteridine triphosphate + Formate + H+ in the cytosol. GTP cyclohydrolase I (EC 3.5.4.16), encoded by folE. Rhea 17476, 17473; KEGG R00424; MetaNetX MNXR100453.
- 2-Amino-4-hydroxy-6-(erythro-1,2,3-trihydroxypropyl)dihydropteridine triphosphate + H2O -> Acetaldehyde + 6-carboxy-5,6,7,8-tetrahydropterin + H+ + Inorganic triphosphate in the cytosol. 6-carboxy-5,6,7,8-tetrahydropterin synthase (EC 4.1.2.50), encoded by Y7U_RS14370. Rhea 27969, 27968; KEGG R09959; MetaNetX MNXR95095.
- 6-carboxy-5,6,7,8-tetrahydropterin + H+ -> 7-deaza-7-carboxyguanine + Ammonium in the cytosol. 7-deaza-7-carboxyguanine synthase (EC 4.3.99.3), no gene assigned. Rhea 27974, 27976; KEGG R10002; MetaNetX MNXR96522.
- ATP + 7-deaza-7-carboxyguanine + Ammonium -> ADP + H2O + H+ + Phosphate + 7-cyano-7-carbaguanine in the cytosol. 7-cyano-7-carbaguanine synthase (EC 6.3.4.20), encoded by Y7U_RS02290. Rhea 27985, 27984; KEGG R09978; MetaNetX MNXR96492.
- 3 H+ + 2 Nicotinamide adenine dinucleotide phosphate - reduced + 7-cyano-7-carbaguanine -> 2 Nicotinamide adenine dinucleotide phosphate + 7-aminomethyl-7-deazaguanine in the cytosol. 7-cyano-7-deazaguanine reductase (EC 1.7.1.13), encoded by queF. Rhea 13410, 13411; KEGG R07605; MetaNetX MNXR96521.
- 2-Amino-4-hydroxy-6-(erythro-1,2,3-trihydroxypropyl)dihydropteridine triphosphate <-> Dihydromonapterin-triphosphate in the cytosol. Dihydroneopterin triphosphate 2'-epimerase (EC 5.1.99.), encoded by folX. MetaNetX MNXR142300.
- 2-Amino-4-hydroxy-6-(erythro-1,2,3-trihydroxypropyl)dihydropteridine triphosphate + H2O -> Dihydroneopterin monophosphate + H+ + Diphosphate in the cytosol. Dihydroneopterin triphosphate pyrophosphatase (EC 3.6.1.67), encoded by Y7U_RS00505 or nudB. Rhea 25302, 25305; KEGG R04638; MetaNetX MNXR97680.
- Dihydroneopterin monophosphate + H2O -> Dihydroneopterin + Phosphate in the cytosol. Dihydroneopterin monophosphate dephosphorylase (EC 3.6.1.-), no gene assigned. Rhea 25308, 25309; KEGG R04621; MetaNetX MNXR126238.
- Dihydroneopterin <-> Dihydromonapterin in the cytosol. Dihydroneopterin epimerase, encoded by folB. MetaNetX MNXR138236.
- Dihydromonapterin + H+ + Nicotinamide adenine dinucleotide phosphate - reduced -> Nicotinamide adenine dinucleotide phosphate + Tetrahydromonapterin in the cytosol. Dihydromonapterin reductase, encoded by Y7U_RS08420. MetaNetX MNXR97405.
- Dihydroneopterin <-> 6-hydroxymethyl dihydropterin + Glycolaldehyde in the cytosol. Dihydroneopterin aldolase reversible (EC 4.1.2.25), encoded by folB. Rhea 10541, 10540; KEGG R03504; MetaNetX MNXR125603.
- 6-hydroxymethyl dihydropterin + ATP -> 6-hydroxymethyl-dihydropterin pyrophosphate + AMP + H+ in the cytosol. 6-hydroxymethyl-dihydropterin pyrophosphokinase (EC 2.7.6.3), encoded by Y7U_RS00720. Rhea 11413, 11412; KEGG R03503; MetaNetX MNXR100694.
- Dihydroneopterin -> 6-hydroxymethyl dihydropterin + Glycolaldehyde in the cytosol. Dihydroneopterin aldolase reversible (EC 4.1.2.25), encoded by folB. Rhea 10541, 10540; KEGG R03504; MetaNetX MNXR125603.
- H2O + Nicotinamide adenine dinucleotide -> AMP + 2 H+ + NMN in the cytosol. NAD diphosphatase (EC 3.6.1.22, 3.6.1.9), encoded by nudC or ligA. Rhea 11802, 11800; KEGG R00103; MetaNetX MNXR101861.
- H2O + NMN -> Ammonium + Nicotinate D-ribonucleotide in the cytosol. Nicotinamide-nucleotide amidase (EC 3.5.1.42), no gene assigned. Rhea 12402, 12400; KEGG R02322; MetaNetX MNXR101969.
- H2O + NMN -> H+ + Nicotinamide + Alpha-D-Ribose 5-phosphate in the cytosol. NMN nucleosidase (EC 3.2.2.14), no gene assigned. MetaNetX MNXR101971.
- ATP + H+ + NMN -> Nicotinamide adenine dinucleotide + Diphosphate in the cytosol. Nicotinamide-nucleotide adenylyltransferase (EC 2.7.7.18, 2.7.7.1), encoded by Y7U_RS22885 or Y7U_RS03330. Rhea 21361, 21362; KEGG R00137; MetaNetX MNXR95841.
- ATP + Nicotinamide adenine dinucleotide -> ADP + H+ + Nicotinamide adenine dinucleotide phosphate in the cytosol. NAD kinase (EC 2.7.1.23), encoded by ppnK. Rhea 18631, 18632; KEGG R00104; MetaNetX MNXR101882.
- ATP + Deamino-NAD+ + Ammonium -> AMP + H+ + Nicotinamide adenine dinucleotide + Diphosphate in the cytosol. NAD synthase (nh3) (EC 6.3.5.1, 6.3.1.5), encoded by nadE. Rhea 21188, 21190; KEGG R00189; MetaNetX MNXR101897.
- GTP + 3 H2O -> 2,5-Diamino-6-(ribosylamino)-4-(3H)-pyrimidinone 5'-phosphate + Formate + 2 H+ + Diphosphate in the cytosol. GTP cyclohydrolase II (25drapp) (EC 3.5.4.25), encoded by ribA. Rhea 23707, 23705; KEGG R00425; MetaNetX MNXR100455.
- 2,5-Diamino-6-(ribosylamino)-4-(3H)-pyrimidinone 5'-phosphate + H2O + H+ -> 5-Amino-6-(5'-phosphoribosylamino)uracil + Ammonium in the cytosol. Diaminohydroxyphosphoribosylaminopryrimidine deaminase (25drapp) (EC 3.5.4.26), encoded by ribD. Rhea 21871, 21869; KEGG R03459; MetaNetX MNXR97435.
- 5-Amino-6-(5'-phosphoribosylamino)uracil + H+ + Nicotinamide adenine dinucleotide phosphate - reduced -> 5-Amino-6-(5'-phosphoribitylamino)uracil + Nicotinamide adenine dinucleotide phosphate in the cytosol. 5-amino-6-(5-phosphoribosylamino)uracil reductase (EC 1.1.1.193), encoded by ribD. Rhea 17848, 17846; KEGG R03458; MetaNetX MNXR95898.
- 5-Amino-6-(5'-phosphoribitylamino)uracil + H2O -> 4-(1-D-Ribitylamino)-5-aminouracil + Phosphate in the cytosol. Pyrimidine phosphatase (EC 3.1.3.104, 3.1.3.-), no gene assigned. Rhea 25197, 25200; KEGG R07280; MetaNetX MNXR96145.
- ATP + H+ + Octanoate (n-C8:0) -> AMP + Octanoate (protein bound) + Diphosphate in the cytosol. Octanoate non-lipoylated apo domain ligase, encoded by lplA. MetaNetX MNXR102155.
- ATP + Thiamin -> ADP + H+ + Thiamin monophosphate in the cytosol. Thiamine kinase (EC 2.7.1.89), encoded by thiK. MetaNetX MNXR138875.
- S-Adenosyl-L-methionine + Nicotinamide adenine dinucleotide phosphate - reduced + L-Tyrosine -> P-Cresol + 5'-Deoxyadenosine + Dehydroglycine + H+ + L-Methionine + Nicotinamide adenine dinucleotide phosphate in the cytosol. Tyrosine lyase (EC 4.1.99.19), encoded by Y7U_RS17075. Rhea 26361, 26363; MetaNetX MNXR104993.
- Chorismate <-> Isochorismate in the cytosol. Isochorismate synthase (EC 5.4.4.2), encoded by Y7U_RS11865. Rhea 18986, 18985; KEGG R01717; MetaNetX MNXR100784.
- H2O + Isochorismate -> 2,3-Dihydro-2,3-dihydroxybenzoate + Pyruvate in the cytosol. Isochorismatase (EC 3.3.2.1), encoded by Y7U_RS03095. Rhea 11112, 11115; KEGG R03037; MetaNetX MNXR100785.
- Chorismate -> Isochorismate in the cytosol. Isochorismate synthase (EC 5.4.4.2), encoded by Y7U_RS03085. Rhea 18986, 18985; KEGG R01717; MetaNetX MNXR100784.
- 4-Methyl-5-(2-hydroxyethyl)-thiazole + ATP -> 4-Methyl-5-(2-phosphoethyl)-thiazole + ADP + H+ in the cytosol. Hydroxyethylthiazole kinase (EC 2.7.1.50), encoded by Y7U_RS10990. Rhea 24213, 24215; KEGG R04448; MetaNetX MNXR100611.
- ATP + Lipoate -> Lipoyl-AMP + Diphosphate in the cytosol. Lipoate-ATP adenylate transferase (EC 6.3.1.20, 2.7.7.63), encoded by lplA. Rhea 12914, 12915; KEGG R07770; MetaNetX MNXR101081.
- Lipoyl-AMP -> AMP + Lipoate (protein bound) in the cytosol. Lipoyl-adenylate protein ligase, encoded by lplA. MetaNetX MNXR101080.
- H+ + Octanoyl-ACP (n-C8:0ACP) -> Acyl carrier protein + Octanoate (protein bound) in the cytosol. Lipoyl(octanoyl) transferase, encoded by Y7U_RS03285. MetaNetX MNXR101089.

Subsystem: Cofactor and Prosthetic Group Biosynthesis